hydrogen-dependent carbon dioxide reductase
EC 1.17.98.5
Also called: HCDR

Reactions in KEGG
* CO2 + Hydrogen <=> Formate (R12754)

Pathways
* Methane metabolism (map00680)
* Carbon fixation pathways in prokaryotes (map00720)
* Metabolic pathways (map01100)

Orthologs
* formate dehydrogenase (hydrogenase) / hydrogen-dependent carbon dioxide reductase (fdhF, K22015): E. coli fdhF
